UMP biosynthesis via de novo pathway in Synechococcus sp. (strain ATCC 27144 / PCC 6301 / SAUG 1402/1) (Anacystis nidulans)

Class: Pyrimidine metabolism

Sub-pathway: (S)-dihydroorotate from bicarbonate
Step 1 of 3: Carbamoyl phosphate synthase small chain, gene carA (syc1970_d), UniProt Q5N0L0, EC 6.3.5.5
  hydrogencarbonate + L-glutamine + 2 ATP + H2O = carbamoyl phosphate + L-glutamate + 2 ADP + phosphate + 2 H(+) [RHEA:18633]
  L-glutamine + H2O = L-glutamate + NH4(+) [RHEA:15889]
  Function: Small subunit of the glutamine-dependent carbamoyl phosphate synthetase (CPSase). CPSase catalyzes the formation of carbamoyl phosphate from the ammonia moiety of glutamine, carbonate, and phosphate donated by ATP, constituting the first step of 2 biosynthetic pathways, one leading to arginine and/or urea and the other to pyrimidine nucleotides. The small subunit (glutamine amidotransferase) binds and cleaves glutamine to supply the large subunit with the substrate ammonia.
  Evidence for the pathway: by sequence model
Step 2 of 3: Aspartate carbamoyltransferase catalytic subunit, gene pyrB (syc0859_c), UniProt Q5N3S1, EC 2.1.3.2
  carbamoyl phosphate + L-aspartate = N-carbamoyl-L-aspartate + phosphate + H(+) [RHEA:20013]
  Function: Catalyzes the condensation of carbamoyl phosphate and aspartate to form carbamoyl aspartate and inorganic phosphate, the committed step in the de novo pyrimidine nucleotide biosynthesis pathway.
  Evidence for the pathway: by sequence model

Sub-pathway: orotate from (S)-dihydroorotate (quinone route)
Step 1 of 1: Dihydroorotate dehydrogenase (quinone), gene pyrD (syc1222_c), UniProt Q5N2Q8, EC 1.3.5.2
  (S)-dihydroorotate + a quinone = orotate + a quinol [RHEA:30187]
  Cofactors: FMN
  Location: Cell membrane; Peripheral membrane protein
  Function: Catalyzes the conversion of dihydroorotate to orotate with quinone as electron acceptor.
  Evidence for the pathway: by sequence model

Sub-pathway: UMP from orotate
Step 2 of 2: Orotidine 5'-phosphate decarboxylase, gene pyrF (syc1541_d), UniProt Q5N1T9, EC 4.1.1.23
  orotidine 5'-phosphate + H(+) = UMP + CO2 [RHEA:11596]
  Evidence for the pathway: by sequence model
